Adamts2: innate immunity interactions
Curated in InnateDB. Organism: Mus musculus.

Adamts2 interacts with Irf8 (physical association; Adamts2 dna). chromatin immunoprecipitation array, macrophage, ascites, PMID 21731497